cytochrome aa3-type oxidase subunit II
KEGG ortholog K24010
Symbol: soxA
EC: 7.1.1.4

Pathways:
  Oxidative phosphorylation (map00190)
  Metabolic pathways (map01100)

Functional classification:
  Enzymes > 7. Translocases > 7.1  Catalysing the translocation of protons > 7.1.1  Linked to oxidoreductase reactions > 7.1.1.4  caldariellaquinol oxidase (H+-transporting)

Cross-references:
  COG: COG1622
  TC: 3.D.4.1

References:
  Gleissner M et al. The archaeal SoxABCD complex is a proton pump in Sulfolobus acidocaldarius. J Biol Chem 272:8417-26 (1997) PMID:9079667
  Lubben M et al. An archaebacterial terminal oxidase combines core structures of two mitochondrial respiratory complexes. EMBO J 11:805-12 (1992) PMID:1372250
